arsRBC
Escherichia coli K-12 MG1655, RegulonDB 14.5

Location: 3648528-3650662, forward strand
Promoter sequences: the transcription start is the capital letter

Genes in order:
1. arsR (b3501): DNA-binding transcriptional repressor ArsR
2. arsB (b3502): arsenite/antimonite:H+ antiporter
3. arsC (b3503): arsenate reductase

Transcription units:
- arsR, arsB, arsC, from promoter arsRp (sigma70), start -16 from arsR, sequence cattcgttaagtcatatatgtttttgacttatccgcttcgaagagagacactacctgcaaCaatcaggagcgcaatatgtc; repressed by ArsR. Strong evidence, PMID 8764681, 7721697.
